Hsp90 inhibitors, e.g., geldanamycin (GA), have been shown to bind to the ATP pocket of Hsp90, which disturbs the binding of Hsp90 to HSF1 and alters Hsp70 gene expression
Anti-Hsp90 therapy in autoimmune and inflammatory diseases: a review of preclinical studies. Stefan Tukaj, et al. Cell Stress Chaperones. 2016 Mar;21(2):213-218. PMC4786535, F1

Hsp90 inhibitors, e.g., geldanamycin (GA), have been shown to bind to the ATP pocket of Hsp90, which disturbs the binding of Hsp90 to HSF1 and alters Hsp70 gene expression. Hsp70 is a potent negative regulator of inflammatory responses through, but not limited to, its negative feedback effect on NF-κB signaling pathway (Stocki and Dickinson ; Wieten et al. ; Collins et al. ; Tukaj et al. , )
